Pathway figure: Role of HDACs and associated pathways involved in the processes of autophagy during the progression of DN
Paper: Role of autophagy and histone deacetylases in diabetic nephropathy: Current status and future perspectives. Sabbir Khan, et al. Genes Dis. 2016 Sep;3(3):211-219. PMC6150107, Figure 3
Automatic matches of the figure's words to Homo sapiens gene names (unchecked): HDAC3, ATG7, FOXO1, ATG10, ATG3, ULK1, TSC2, HIF1A

Caption: Role of HDACs and associated pathways involved in the processes of autophagy during the progression of DN. High glucose level under diabetic condition inhibits PI3K/AKT, AMPK and SIRT1 signaling as well as activates mTORC1 pathway, which ultimately lead to the development and progression of DN. Reduced autophagy activates fibroblast, endothelial and podocyte damage leading to fibrosis, apoptosis and DNA damage, which ultimately contributes in the progression of DN.
